ZDHHC17 (Homo sapiens): relations recorded in Comparative Toxicogenomics Database
This database curates links between chemicals and genes. Its gene-to-gene pairs are inferred by rule, often only because both genes are linked to the same chemical, so the cited papers may not show a direct effect.

ZDHHC17 has its expression controlled by INS [PMID 28628672]; TGFB1 [PMID 30165855].
ZDHHC17 has its state changed by AQP7 [PMID 11972053, 32406909]; AQP9 [PMID 11972053, 19341753, 32406909]; AS3MT [PMID 28537708, 32406909]; CTSL [PMID 23968587, 32406909]; GSTO1 [PMID 16930657, 32406909]; PNP [PMID 12928150, 19248796, 32406909]; SLCO1B1 [PMID 16479312, 32406909].
ZDHHC17 is affected by 17beta-estradiol [PMID 30165855]; 3-isobutyl-1-methyl-7H-xanthine [PMID 28628672]; CGP 52608 [PMID 28238834]; Gold [PMID 25523186]; N(alpha)-methyl-L-tryptophan [PMID 31054353]; Resveratrol [PMID 23557933]; aristolochic acid A [PMID 33212167]; arsenite(3-) [PMID 32406909]; bisphenol F [PMID 28628672]; cadmium atom [PMID 35301059]; coumestrol [PMID 19167446]; dexamethasone [PMID 28628672]; dicrotophos [PMID 28302478]; hydralazine [PMID 17183730]; indometacin [PMID 28628672]; ivermectin [PMID 32959892]; perfluorooctane-1-sulfonic acid [PMID 27153767]; sodium arsenite [PMID 34032870]; temozolomide [PMID 31758290]; valproic acid [PMID 17183730, 23179753].
ZDHHC17 is in a complex with G3BP1; RORA.